Complex: Cytoplasmic exosome complex, Dis3l variant
Organism: Mus musculus
Complex Portal accession: CPX-596
Assembly: Heterodecamer

3'-5' exoribonuclease complex that is involved in RNA maturation and degradation which include the removal of unstable and aberrant transcripts and may also regulate the levels of specific transcripts in response to environmental factors. Restricted to processing linear and circular single-stranded RNAs only. RNAs with complex secondary structures, particularly at the 3' end of the molecule, may have to be unwound or pre-processed by co-factors prior to entering the complex. Although some RNAs may be targeted directly to the catalytic subunit, the majority of substrates enter the barrel-like structure of the exosome through a pore at the centre of the cap and are threaded through the central channel in a 3' to 5' orientation. The exoribonuclease activity of the catalytic subunit facilitates the degradation process. A number of different exosome variants exist in the cell that are distinguished by the inclusion of their respective catalytic subunit(s): the main cytoplasmic exosome with DIS3L (this complex) or DIS3L and EXOSC10 (CPX-601), the main nuclear exosome with DIS3 and EXOSC10 (CPX-594), the nucleolar exosome with EXOSC10 (CPX-595) and a rare variant found in both, the nucleus and cytosol, (CPX-598). The cytoplasmic RNA exosome is involved in general mRNA turnover (esp of Polymerase III transcripts) and specifically degrades inherently unstable mRNAs containing AU-rich elements (AREs) within their 3-prime untranslated regions and cytoplasmic rRNAs that have undergone polyadenylation. Degrades mRNAs subject to RNA interference and is involved in the following mRNA decay pathways: mRNAs with premature termination codons (PTCs; the nonsense mediated decay (NMD) pathway), ones lacking termination codons altogether (the non-stop decay (NSD) pathway) and ones where ribosomes stall (the no-go decay (NGD) pathway). Seems to be involved in degradation of histone mRNA.

Properties: The RNA exosome contains a catalytically inactive but evolutionarily conserved core complex of 9 subunits (Exo-9). This barrel-shaped Exo-9 is formed by a hexameric ring of RNase PH domain-containing subunits Exosc4 (RRP41) - Exosc9 (Rrp45), Exosc5 (Rrp46) - Exosc8 (Rrp43) and Exosc6 (Mtr3) - Exosc7 (Rrp42), and a peripheral cap consisting of S1 domain-containing components Exosc1 (Csl4), Exosc2 (Rrp4) and Exosc3 (Rrp40) located on the top of the ring structure. Exo-9 has no exoribonuclease activity although an active site created in the binding surface of Exosc4-Exosc9 may provide very low phosphorolytic activity. Exo-9 facilitates the binding and presentation of RNA for ribonucleolysis and serves as a scaffold for the association with the catalytic subunits. Full exoribonuclease activity is only achieved when Dis3l binds to the base of Exo-9.

Gene Ontology: 3'-5'-exoribonuclease activity (GO:0000175); RNA processing (GO:0006396); RNA binding (GO:0003723); cytoplasmic exosome (RNase complex) (GO:0000177); RNA catabolic process (GO:0006401); cytosol (GO:0005829)

Components:
1. magnesium(2+) (CHEBI:18420), 2 copies
2. Exosc3 (Exosome complex component RRP40, UniProt Q7TQK4), 1 copy
3. Exosc6 (Exosome complex component MTR3, UniProt Q8BTW3), 1 copy
4. Dis3l (DIS3-like exonuclease 1, UniProt Q8C0S1), 1 copy
5. Exosc2 (Exosome complex component RRP4, UniProt Q8VBV3), 1 copy
6. Exosc4 (Exosome complex component RRP41, UniProt Q921I9), 1 copy
7. Exosc5 (Exosome complex component RRP46, UniProt Q9CRA8), 1 copy
8. Exosc7 (Exosome complex exonuclease RRP42, UniProt Q9D0M0), 1 copy
9. Exosc8 (Exosome complex component RRP43, UniProt Q9D753), 1 copy
10. Exosc1 (Exosome complex component CSL4, UniProt Q9DAA6), 1 copy
11. Exosc9 (Exosome complex component RRP45, UniProt Q9JHI7), 1 copy

EC: 3.1.13
Evidence: biological system reconstruction evidence based on inference from background scientific knowledge used in manual assertion (ECO:0005547)
References: PMID 20531386, PMID 17174896, PMID 26726035, PMID 23352926, PMID 24525139, PMID 23910895